Ornithine decarboxylase, inducible (speF, b0693, UniProt P24169)

Organism: Escherichia coli K-12 MG1655
EC: 4.1.1.17
General function: Involved in carboxy-lyase activity
Specific function: L-ornithine = putrescine + CO(2)

Reactions:
Ornithine + Hydrogen ion => Putrescine + Carbon dioxide

Metabolites:
Carbon dioxide; Ethylenediamine; Hydrogen ion; L-Ornithine; Ornithine; Putrescine

Gene Ontology:
Component: cell part; cytoplasm; intracellular part
Function: binding; carbon-carbon lyase activity; carboxy-lyase activity; catalytic activity; cofactor binding; lyase activity; pyridoxal phosphate binding
Process: cellular amino acid and derivative metabolic process; cellular amino acid metabolic process; cellular metabolic process; metabolic process

References:
PMID 9278503, PMID 16738553, PMID 1939141, PMID 8905232